Regulator: BMP6 (bone morphogenetic protein 6)
Species: Homo sapiens
Database: CollecTRI2
Regulator class: other regulator or complex
Content: signed links from curated resources and from text mining of abstracts (ExTRI2); counts in brackets are statements of an increase or a decrease

Activated targets (8):
- SMAD7 (SMAD family member 7): GOA
- ID1 (inhibitor of DNA binding 1): GOA
- ALPL (alkaline phosphatase, biomineralization associated): GOA; PMID 15516325
- SPP1 (secreted phosphoprotein 1): GOA; PMID 15516325
- BMP2 (bone morphogenetic protein 2): GOA; PMID 15516325
- ATOH8 (atonal bHLH transcription factor 8): GOA
- HAMP (hepcidin antimicrobial peptide): GOA
- TNFRSF11B (TNF receptor superfamily member 11b): GOA; PMID 15516325

Repressed targets (3):
- SLC40A1 (solute carrier family 40 member 1): GOA
- CYBRD1 (cytochrome b reductase 1): GOA
- SLC11A2 (solute carrier family 11 member 2): GOA
